Protein: atg4
Species: Schizosaccharomyces pombe
Database: Gene Ontology annotations (PomBase)
Regulator gene: SPAC19B12.08, Atg8 deconjugator Atg4

Targets (1):
- atg8 (SPBP8B7.24c), autophagy-associated protein Atg8: target of cysteine-type endopeptidase activity, orthology, during or as part of protein processing
